Automatic matches of the figure's words to Homo sapiens gene names (unchecked): DACH1, SMAD2, SMAD4, SNAI1

Caption: MiR-362-driven TGF-β/SMAD signaling modulation of cell migration and invasion: a proposed scheme. The scheme depicts the normal miR-362 negative regulation supported by data described in this work (A), and also a proposed mechanism of positive regulation of SMAD4 (B) in modulating the TGF-β signaling pathway and down-regulated expression of the EMT gene, SNAI1, and concurrently up-regulated expression of the MET gene, E-cadherin, leading to suppressed cell migration and invasion in vitro and cancer cell metastasis in vivo. See Discussion section for a full description of the scheme. Up- (green) and downward (red) pointing arrows indicate up- and down-regulation, respectively. Solid-line arrows and blunt-ends indicate activation and suppression, respectively, of the indicated events. The circled P denotes phosphorylation. Blue lines and arrows indicate predicted miR-362 targeting not further investigated in this work. In (B), the predicted BRK mRNA-miR-362-3p alignment shown at the top was derived by MicroT-CDS and that of DACH1 mRNA-miR-362-5p by Targetscan and MicroT4-CDS (see also Suppl. for further details).
Paper: MicroRNA-362 negatively and positively regulates SMAD4 expression in TGF-β/SMAD signaling to suppress cell migration and invasion. Han Ping Cheng, et al. Int J Med Sci. 2021;18(8):1798-1809. PMC7976584, F6
Pathway figure: MiR-362-driven TGFB/SMAD signaling modulation of cell migration and invasion: a proposed scheme
